Pathway figure: Targets Exploration of Hydroxychloroquine for Pigmentation and Cell Protection Effect in Melanocytes: The Clue for Vitiligo Treatment
Paper: Targets Exploration of Hydroxychloroquine for Pigmentation and Cell Protection Effect in Melanocytes: The Clue for Vitiligo Treatment. Bo Xie, et al. Drug Des Devel Ther. 2022;16:1011-1024. PMC8994563, F7
Candidate Homo sapiens genes, from OCR of the figure and alias matching: MC1R, PNMT, MITF, PAX3, RACK1, SOX10, ACHE, MLPH, RAB27A, MYO5A, PMEL, MSRB3, UVSSA, BLOC1S5, DTNBP1

Caption: Illustration of related genes involved in pigmentation pathway. BLOC1S5, PMEL, DTNBP1 and PLDN are genes involved in genesis of the melanosome. MC1R, MITF, DKK1, RAB27A, MLPH and MYO5A encode proteins in membrane or cytoplasm which are involved in signaling pathways of skin pigmentation. PAX3 and SOX10 are transcription factors in melanocyte. RACK1 is a regulator to the signal transduction in melanocyte. MSRB3 and UVSSA encode proteins that are involved in damaged proteins/DNA repair under UV. MC1R, VDR, PNMT, and ACHE was targeted by HCQ according to network pharmacology and molecular docking, which could further up-regulate gene expression of BLOC1S5, MSRB3, and UVSSA, showing the promotion effect of melanosome genesis and melanocyte protection under UV damage.
